glyceraldehyde dehydrogenase medium subunit
KEGG ortholog K18021
Symbol: cutB
EC: 1.2.99.8

[Reactions catalysed]
D-Glyceraldehyde + H2O + Acceptor <=> D-Glycerate + Reduced acceptor (R10324)

[Pathways]
Pentose phosphate pathway (map00030)
Metabolic pathways (map01100)
Microbial metabolism in diverse environments (map01120)
Carbon metabolism (map01200)

[Modules]
Non-phosphorylative Entner-Doudoroff pathway, gluconate/galactonate => glycerate (M00309)

[Functional classification]
Enzymes > 1. Oxidoreductases > 1.2  Acting on the aldehyde or oxo group of donors > 1.2.99  With unknown physiological acceptors > 1.2.99.8  glyceraldehyde dehydrogenase (FAD-containing)

[Cross-references]
COG: COG1319
GO: 0043795

[References]
Kardinahl S et al. The strict molybdate-dependence of glucose-degradation by the thermoacidophile Sulfolobus acidocaldarius reveals the first crenarchaeotic molybdenum containing enzyme--an aldehyde oxidoreductase. Eur J Biochem 260:540-8 (1999) doi:10.1046/j.1432-1327.1999.00201.x
